An enzyme

Reaction
- L-arabinonate = 2-dehydro-3-deoxy-L-arabinonate + H2O

Reactions in KEGG
- L-Arabinonate <=> 2-Dehydro-3-deoxy-L-arabinonate + H2O (R02522)

Substrates
- L-arabinonate

Products
- 2-dehydro-3-deoxy-L-arabinonate; H2O

Pathways
- Ascorbate and aldarate metabolism (map00053)
- Metabolic pathways (map01100)

Name of this enzyme: L-arabinonate dehydratase
EC 4.2.1.25
Class: Lyases > Carbon-oxygen lyases > Hydro-lyases
Systematic name: L-arabinonate hydro-lyase (2-dehydro-3-deoxy-L-arabinonate-forming)
Also called: L-arabonate dehydrase; L-arabonate dehydratase; L-arabinonate hydro-lyase

Orthologs
- L-arabonate dehydrase (araC, K13875)

History
- EC 4.2.1.25 created 1965

References
- WEIMBERG R. L-2-Keto-4,5-dihydroxyvaleric acid: an intermediate in the oxidation of L-arabinose by Pseudomonas saccharophila. J Biol Chem 234:727-32 (1959) PMID:13654251
